M6A modification in corneal wound healing
RNA modifications: molecular orchestrators of wound healing. Xiuying Guo, et al. Burns Trauma. 2026;14(NA). PMC13007601, F5

Role of m6A modification in corneal wound healing. Corneal injury induces dynamic changes in m6A modification that coordinate epithelial regeneration and stromal remodeling. METTL3 exerts context-dependent effects: in corneal limbal stem cells, METTL3 suppression enhances proliferation and migration by reducing m6A modification of AHNAK and DDIT4 transcripts, whereas in fibrotic responses, METTL3 upregulation correlates with increased α-SMA and fibronectin expression. FTO silencing has minimal impact on fibrosis markers, indicating pathway-specific roles of writers versus erasers in corneal pathology. WTAP modulates CNV by regulating HIF-1α translation efficiency via m6A, thereby controlling VEGFA/C/D secretion from infiltrating macrophages. In diabetic CEWH, YTHDF3 binds to m6A sites on THBS2 mRNA, enhancing translation and activating Wnt/β-catenin signaling to promote epithelial regeneration. The m6A inhibitor cycloleucine delays CEWH by suppressing p-FAK and p-ERK1/2 signaling. CNV corneal neovascularization, CEWH corneal epithelial wound healing, METTL3 methyltransferase-like 3, HSP70 heat shock protein 70, YTHDF3 YTH N6-methyladenosine RNA binding protein F3, THBS2 thrombospondin 2, HIF-1α hypoxia-inducible factor 1-alpha, VEGF vascular endothelial growth factor, HCECs human corneal endothelial cells. Figure created with BioRender.com (licenses: DR296U1HUR)

Candidate Homo sapiens genes, from OCR of the figure and alias matching: METTL3, AHNAK, COL3A1, THBS2, CTNNB1, WTAP, VEGFA
